# TM2 domain-containing protein 3
KEGG ortholog K28688
Symbol: TM2D3, amx

Genes in model organisms
- Homo sapiens (human): TM2D3
- Drosophila melanogaster (fruit fly): amx
- Rattus norvegicus (rat): Tm2d3
